Ortholog: E3 ubiquitin-protein ligase RNF186
KEGG ortholog K25214
Symbol: RNF186
EC: 2.3.2.27

Functional classification
- KEGG Orthology (KO) > Brite Hierarchies > Protein families: genetic information processing > Ubiquitin system
- Enzymes > 2. Transferases > 2.3  Acyltransferases > 2.3.2  Aminoacyltransferases > 2.3.2.27  RING-type E3 ubiquitin transferase
- Ubiquitin system > Ubiquitin ligases (E3) > Single Ring-finger type E3 > Other single Ring-finger type E3

Genes in model organisms
- Homo sapiens (human): RNF186
- Mus musculus (house mouse): Rnf186
- Rattus norvegicus (rat): Rnf186

References
- Wang P et al. A novel RING finger E3 ligase RNF186 regulate ER stress-mediated apoptosis through interaction with BNip1. Cell Signal 25:2320-33 (2013) PMID:23896122
